Organism: Lactobacillaceae
Source: RegPrecise 3
Regulator type: Transcription factor
Regulation mode: repressor
Genomes: Lactobacillus johnsonii NCC 533 (3 genes); Pediococcus pentosaceus ATCC 25745 (4 genes); Lactobacillus casei ATCC 334 (3 genes); Lactobacillus rhamnosus GG (3 genes)
Most common sites: GAAAATGCTTTTCA, TGAAAAGCATTTTC, GGTAAAGTTTTACA, TGTAAAACTTTACC, TGAAAACATTTACA, TGTAAATGTTTTCA

Regulated gene orthologs, most conserved first:
- tagR (Tagatose utilization transcriptional regulator TagR, RpiR family): 4 of 4 genomes (LJ0144, PEPE_0140, LSEI_2656, LGG_02649)
- tagK (Tagatose-6-phosphate kinase (EC 2.7.1.144) / 1-phosphofructokinase): 4 of 4 genomes (LJ0145, PEPE_0141, LSEI_2655, LGG_02648)
- tagAB (Tagatose-specific PTS EIIA component (EC 2.7.1.69) / Tagatose-specific PTS EIIBC component (EC 2.7.1.69)): 4 of 4 genomes (LJ0146, PEPE_0142, LSEI_2654, LGG_02647)
- tagD (Tagatose 1,6-diphosphate aldolase (EC 4.1.2.40)): 1 of 4 genomes (PEPE_0143)

Regulog: TagR - Lactobacillaceae
Biological process: Tagatose utilization
Effector: Tagatose-6-phosphate
Regulator family: RpiR
